EC 3.4.23.46: memapsin 2 (BRENDA) (part 5 of 10)
Reaction: broad endopeptidase specificity. Cleaves Glu-Val-Asn-Leu-/-Asp-Ala-Glu-Phe in the Swedish variant of Alzheimer's amyloid precursor protein

Jung, H.A.; Oh, S.H.; Choi, J.S. Molecular docking studies of phlorotannins from Eisenia bicyclis with BACE1 inhibitory activity (2010), Bioorg. Med. Chem. Lett., 20, 3211-3215.
Organisms: Homo sapiens
Natural substrates and products: amyloid precursor protein + H2O -> fragments of amyloid precursor protein
Substrates and products: rhodamine-EVNLDAEFK-quencher + H2O -> rhodamine-EVNL + DAEFK-quencher
Inhibitors (-): 7-phloroethol (significant BACE1 inhibition in a dose-dependent manner); dieckol (significant BACE1 inhibition in a dose-dependent manner); dioxinodehydroeckol (significant BACE1 inhibition in a dose-dependent manner); eckol (significant BACE1 inhibition in a dose-dependent manner); phlorofurofucoeckol-A (significant BACE1 inhibition in a dose-dependent manner); phloroglucinol (significant BACE1 inhibition in a dose-dependent manner); quercetin (significant BACE1 inhibition in a dose-dependent manner); triphloroethol A (significant BACE1 inhibition in a dose-dependent manner)
IC50: 0.00213 mM for phlorofurofucoeckol-A (in 50 mM sodium acetate, pH 4.5, at 25°C); 0.00221 mM for dieckol (in 50 mM sodium acetate, pH 4.5, at 25°C); 0.00535 mM for dioxinodehydroeckol (in 50 mM sodium acetate, pH 4.5, at 25°C); 0.00859 mM for 7-phloroethol (in 50 mM sodium acetate, pH 4.5, at 25°C); 0.01082 mM for quercetin (in 50 mM sodium acetate, pH 4.5, at 25°C); 0.01168 mM for triphloroethol A (in 50 mM sodium acetate, pH 4.5, at 25°C); 0.0122 mM for eckol (in 50 mM sodium acetate, pH 4.5, at 25°C); 0.03647 mM for phloroglucinol (in 50 mM sodium acetate, pH 4.5, at 25°C)
Names used: BACE1; beta-secretase; beta-site amyloid precursor protein cleaving enzyme

Lerchner, A.; Machauer, R.; Betschart, C.; Veenstra, S.; Rueeger, H.; McCarthy, C.; Tintelnot-Blomley, M.; Jaton, A.L.; Rabe, S.; Desrayaud, S.; Enz, A.; Staufenbiel, M.; Paganetti, P.; Rondeau, J.M.; Neumann, U. Macrocyclic BACE-1 inhibitors acutely reduce Abeta in brain after po application (2010), Bioorg. Med. Chem. Lett., 20, 603-607.
Organisms: Homo sapiens
Inhibitors (-): (4S)-4-[(1R)-1-hydroxy-2-([1-[3-(propan-2-yl)phenyl]cyclopropyl]amino)ethyl]-19-(2-oxopyrrolidin-1-yl)-11,16-dioxa-3-azatricyclo[15.3.1.1(6,10)]docosa-1(21),6(22),7,9,17,19-hexaen-2-one; (4S)-4-[(1R)-1-hydroxy-2-([1-[3-(propan-2-yl)phenyl]cyclopropyl]amino)ethyl]-19-(methoxymethyl)-11,16-dioxa-3,18-diazatricyclo[15.3.1.1(6,10)]docosa-1(21),6(22),7,9,17,19-hexaen-2-one; (4S)-4-[(1R)-1-hydroxy-2-([1-[3-(propan-2-yl)phenyl]cyclopropyl]amino)ethyl]-19-methyl-11,16-dioxa-3,18-diazatricyclo[15.3.1.1(6,10)]docosa-1(21),6(22),7,9,17,19-hexaen-2-one; (4S)-4-[(1R)-1-hydroxy-2-([1-[3-(propan-2-yl)phenyl]ethyl]amino)ethyl]-19-methyl-11,16-dioxa-3,18-diazatricyclo[15.3.1.1(6,10)]docosa-1(21),6(22),7,9,17,19-hexaen-2-one; (4S)-4-[(1R)-1-hydroxy-2-([2-[3-(propan-2-yl)phenyl]propan-2-yl]amino)ethyl]-19-(methoxymethyl)-11-oxa-3,16-diazatricyclo[15.3.1.1(6,10)]docosa-1(21),6(22),7,9,17,19-hexaen-2-one; (4S)-4-[(1R)-1-hydroxy-2-[[3-(propan-2-yl)benzyl]amino]ethyl]-11-oxa-3,16-diazatricyclo[15.3.1.1(6,10)]docosa-1(21),6(22),7,9,17,19-hexaen-2-one; (4S)-4-[(1R)-1-hydroxy-2-[[3-(propan-2-yl)benzyl]amino]ethyl]-19-(methoxymethyl)-11-oxa-3,16-diazatricyclo[15.3.1.1(6,10)]docosa-1(21),6(22),7,9,17,19-hexaen-2-one; (4S)-4-[(1R)-1-hydroxy-2-[[3-(propan-2-yl)benzyl]amino]ethyl]-19-methyl-11,16-dioxa-3,18-diazatricyclo[15.3.1.1(6,10)]docosa-1(21),6(22),7,9,17,19-hexaen-2-one; (4S)-4-[(1R)-1-hydroxy-2-[[3-(propan-2-yl)benzyl]amino]ethyl]-19-methyl-11-oxa-3,16,18-triazatricyclo[15.3.1.1(6,10)]docosa-1(21),6(22),7,9,17,19-hexaen-2-one; (4S)-4-[(1R)-2-[[1-(3-tert-butylphenyl)-2,2,2-trifluoroethyl]amino]-1-hydroxyethyl]-19-(methoxymethyl)-11-oxa-3,16-diazatricyclo[15.3.1.1(6,10)]docosa-1(21),6(22),7,9,17,19-hexaen-2-one; (4S)-4-[(1R)-2-[[1-(3-tert-butylphenyl)-2-fluoroethyl]amino]-1-hydroxyethyl]-19-(methoxymethyl)-11-oxa-3,16-diazatricyclo[15.3.1.1(6,10)]docosa-1(21),6(22),7,9,17,19-hexaen-2-one; (4S)-4-[(1R)-2-[[1-(3-tert-butylphenyl)-2-methoxyethyl]amino]-1-hydroxyethyl]-19-(methoxymethyl)-11-oxa-3,16-diazatricyclo[15.3.1.1(6,10)]docosa-1(21),6(22),7,9,17,19-hexaen-2-one; (4S)-4-[(1R)-2-[[1-(3-tert-butylphenyl)cyclobutyl]amino]-1-hydroxyethyl]-19-(methoxymethyl)-11-oxa-3,16-diazatricyclo[15.3.1.1(6,10)]docosa-1(21),6(22),7,9,17,19-hexaen-2-one; (4S)-4-[(1R)-2-[[1-(3-tert-butylphenyl)cyclopentyl]amino]-1-hydroxyethyl]-19-(methoxymethyl)-11-oxa-3,16-diazatricyclo[15.3.1.1(6,10)]docosa-1(21),6(22),7,9,17,19-hexaen-2-one; N-[(4S)-4-[(1R)-1-hydroxy-2-([1-[3-(propan-2-yl)phenyl]cyclopropyl]amino)ethyl]-2-oxo-11-oxa-3,16-diazatricyclo[15.3.1.1(6,10)]docosa-1(21),6(22),7,9,17,19-hexaen-19-yl]-N-methylpropane-1-sulfonamide; N-[(4S)-4-[(1R)-1-hydroxy-2-[[3-(propan-2-yl)benzyl]amino]ethyl]-2-oxo-11-oxa-3,16-diazatricyclo[15.3.1.1(6,10)]docosa-1(21),6(22),7,9,17,19-hexaen-19-yl]-N-methylpropane-1-sulfonamide; NB-216; NB-544; OM99-2
IC50: 0.000001 mM for (4S)-4-[(1R)-1-hydroxy-2-([1-[3-(propan-2-yl)phenyl]cyclopropyl]amino)ethyl]-19-(2-oxopyrrolidin-1-yl)-11,16-dioxa-3-azatricyclo[15.3.1.1(6,10)]docosa-1(21),6(22),7,9,17,19-hexaen-2-one (pH and temperature not specified in the publication); 0.000001 mM for N-[(4S)-4-[(1R)-1-hydroxy-2-[[3-(propan-2-yl)benzyl]amino]ethyl]-2-oxo-11-oxa-3,16-diazatricyclo[15.3.1.1(6,10)]docosa-1(21),6(22),7,9,17,19-hexaen-19-yl]-N-methylpropane-1-sulfonamide (pH and temperature not specified in the publication); 0.000002 mM for N-[(4S)-4-[(1R)-1-hydroxy-2-([1-[3-(propan-2-yl)phenyl]cyclopropyl]amino)ethyl]-2-oxo-11-oxa-3,16-diazatricyclo[15.3.1.1(6,10)]docosa-1(21),6(22),7,9,17,19-hexaen-19-yl]-N-methylpropane-1-sulfonamide (pH and temperature not specified in the publication); 0.000009 mM for (4S)-4-[(1R)-1-hydroxy-2-([1-[3-(propan-2-yl)phenyl]cyclopropyl]amino)ethyl]-19-(methoxymethyl)-11,16-dioxa-3,18-diazatricyclo[15.3.1.1(6,10)]docosa-1(21),6(22),7,9,17,19-hexaen-2-one (pH and temperature not specified in the publication); 0.000017 mM for (4S)-4-[(1R)-1-hydroxy-2-([1-[3-(propan-2-yl)phenyl]cyclopropyl]amino)ethyl]-19-methyl-11,16-dioxa-3,18-diazatricyclo[15.3.1.1(6,10)]docosa-1(21),6(22),7,9,17,19-hexaen-2-one (pH and temperature not specified in the publication); 0.000017 mM for NB-216 (pH and temperature not specified in the publication); 0.000027 mM for (4S)-4-[(1R)-1-hydroxy-2-[[3-(propan-2-yl)benzyl]amino]ethyl]-19-methyl-11-oxa-3,16,18-triazatricyclo[15.3.1.1(6,10)]docosa-1(21),6(22),7,9,17,19-hexaen-2-one (pH and temperature not specified in the publication); 0.000042 mM for (4S)-4-[(1R)-1-hydroxy-2-[[3-(propan-2-yl)benzyl]amino]ethyl]-19-methyl-11,16-dioxa-3,18-diazatricyclo[15.3.1.1(6,10)]docosa-1(21),6(22),7,9,17,19-hexaen-2-one (pH and temperature not specified in the publication); 0.00005 mM for (4S)-4-[(1R)-1-hydroxy-2-([2-[3-(propan-2-yl)phenyl]propan-2-yl]amino)ethyl]-19-(methoxymethyl)-11-oxa-3,16-diazatricyclo[15.3.1.1(6,10)]docosa-1(21),6(22),7,9,17,19-hexaen-2-one (pH and temperature not specified in the publication); 0.00005 mM for (4S)-4-[(1R)-2-[[1-(3-tert-butylphenyl)cyclopentyl]amino]-1-hydroxyethyl]-19-(methoxymethyl)-11-oxa-3,16-diazatricyclo[15.3.1.1(6,10)]docosa-1(21),6(22),7,9,17,19-hexaen-2-one (pH and temperature not specified in the publication); 0.00006 mM for (4S)-4-[(1R)-1-hydroxy-2-[[3-(propan-2-yl)benzyl]amino]ethyl]-19-(methoxymethyl)-11-oxa-3,16-diazatricyclo[15.3.1.1(6,10)]docosa-1(21),6(22),7,9,17,19-hexaen-2-one (pH and temperature not specified in the publication); 0.000067 mM for (4S)-4-[(1R)-2-[[1-(3-tert-butylphenyl)cyclobutyl]amino]-1-hydroxyethyl]-19-(methoxymethyl)-11-oxa-3,16-diazatricyclo[15.3.1.1(6,10)]docosa-1(21),6(22),7,9,17,19-hexaen-2-one (pH and temperature not specified in the publication); 0.000083 mM for (4S)-4-[(1R)-1-hydroxy-2-([1-[3-(propan-2-yl)phenyl]ethyl]amino)ethyl]-19-methyl-11,16-dioxa-3,18-diazatricyclo[15.3.1.1(6,10)]docosa-1(21),6(22),7,9,17,19-hexaen-2-one (pH and temperature not specified in the publication); 0.000177 mM for (4S)-4-[(1R)-2-[[1-(3-tert-butylphenyl)-2-fluoroethyl]amino]-1-hydroxyethyl]-19-(methoxymethyl)-11-oxa-3,16-diazatricyclo[15.3.1.1(6,10)]docosa-1(21),6(22),7,9,17,19-hexaen-2-one (pH and temperature not specified in the publication); 0.000292 mM for (4S)-4-[(1R)-1-hydroxy-2-[[3-(propan-2-yl)benzyl]amino]ethyl]-11-oxa-3,16-diazatricyclo[15.3.1.1(6,10)]docosa-1(21),6(22),7,9,17,19-hexaen-2-one (pH and temperature not specified in the publication); 0.000668 mM for (4S)-4-[(1R)-2-[[1-(3-tert-butylphenyl)-2-methoxyethyl]amino]-1-hydroxyethyl]-19-(methoxymethyl)-11-oxa-3,16-diazatricyclo[15.3.1.1(6,10)]docosa-1(21),6(22),7,9,17,19-hexaen-2-one (pH and temperature not specified in the publication); 0.01 mM for (4S)-4-[(1R)-2-[[1-(3-tert-butylphenyl)-2,2,2-trifluoroethyl]amino]-1-hydroxyethyl]-19-(methoxymethyl)-11-oxa-3,16-diazatricyclo[15.3.1.1(6,10)]docosa-1(21),6(22),7,9,17,19-hexaen-2-one (IC50 above 0.01 mM, pH and temperature not specified in the publication)
Localisation: endosome
Source tissue: neuron
Names used: BACE-1; beta-site APP cleaving enzyme

Bjoerklund, C.; Adolfsson, H.; Jansson, K.; Lindberg, J.; Vrang, L.; Hallberg, A.; Rosenquist, S.; Samuelsson, B. Discovery of potent BACE-1 inhibitors containing a new hydroxyethylene (HE) scaffold: exploration of P1 alkoxy residues and an aminoethylene (AE) central core (2010), Bioorg. Med. Chem., 18, 1711-1723.
Organisms: Homo sapiens
Protein: BACE1 (P56817)
Natural substrates and products: amyloid precursor protein + H2O -> fragments of amyloid precursor protein
Inhibitors (-): N-[(1S,2R,4R)-4-((S)-1-benzylcarbamoyl-2-methylpropylcarbamoyl)-1-(3,5-difluoro-phenoxymethyl)-2-hydroxy-4-methoxy-butyl]-5-(methanesulfonyl-methyl-amino)-N'-((R)-1-phenyl-ethyl)-isophthalamide; N-[(1S,2S,4R)-2-azido-4-((S)-1-benzylcarbamoyl-2-methyl-propylcarbamoyl)-1-(3,5-difluoro-phenoxymethyl)-4-methoxy-butyl]-5-(methanesulfonyl-methyl-amino)-N'-((R)-1-phenyl-ethyl)-isophthalamide; N-[(1S,2S,4R)-4-((S)-1-benzylcarbamoyl-2-methylpropylcarbamoyl)-1-(3,5-difluoro-phenoxymethyl)-2-hydroxy-4-(2-methoxy-ethoxy)-butyl]-5-(methanesulfonyl-methylamino)-N'-((R)-1-phenyl-ethyl)-isophthalamide; N-[(1S,2S,4R)-4-((S)-1-benzylcarbamoyl-2-methylpropylcarbamoyl)-1-(3,5-difluoro-phenoxymethyl)-2-hydroxy-4-propyloxy-butyl]-5-(methanesulfonyl-methyl-amino)-N'-((R)-1-phenyl-ethyl)-isophthalamide; N-[(1S,2S,4R)-4-((S)-1-benzylcarbamoyl-2-methylpropylcarbamoyl)-1-(3,5-difluoro-phenoxymethyl)-4-ethyloxy-2-hydroxy-butyl]-5-(methanesulfonyl-methyl-amino)-N'-((R)-1-phenyl-ethyl)-isophthalamide; N-[(1S,2S,4R)-4-((S)-1-benzylcarbamoyl-2-methylpropylcarbamoyl)-2-amino-1-(3,5-difluoro-phenoxymethyl)-4-methoxy-butyl]-5-(methanesulfonyl-methyl-amino)-N'-((R)-1-phenyl-ethyl)-isophthalamide; N-[(1S,2S,4R)-4-((S)-1-benzylcarbamoyl-2-methylpropylcarbamoyl)-4-allyloxy-1-(3,5-difluoro-phenoxymethyl)-2-hydroxy-butyl]-5-(methanesulfonyl-methyl-amino)-N'-((R)-1-phenyl-ethyl)-isophthalamide; N-[(1S,2S,4R)-4-((S)-1-benzylcarbamoyl-2-methylpropylcarbamoyl)-4-benzyloxy-1-(3,5-difluoro-phenoxymethyl)-2-hydroxy-butyl]-5-(methanesulfonyl-methyl-amino)-N'-((R)-1-phenyl-ethyl)-isophthalamide; N-[(1S,2S,4R)-4-((S)-1-benzylcarbamoyl-2-methylpropylcarbamoyl)-4-cyclopropylmethoxy-1-(3,5-difluorophenoxymethyl)-2-hydroxy-butyl]-5-(methanesulfonylmethyl-amino)-N'-((R)-1-phenyl-ethyl)-isophthalamide; N-[(1S,4R)-4-((S)-1-benzylcarbamoyl-2-methylpropylcarbamoyl)-1-(3,5-difluoro-phenoxymethyl)-4-methoxybutyl]-5-(methanesulfonyl-methyl-amino)-N'-((R)-1-phenylethyl)-isophthalamide; N-[(2S,3S,5R)-6-[[(2S)-1-(benzylamino)-3-methyl-1-oxobutan-2-yl]amino]-1-(3,5-difluorophenoxy)-3-hydroxy-5-methoxy-6-oxohexan-2-yl]-5-[methyl(methylsulfonyl)amino]-N'-[(1R)-1-phenylethyl]benzene-1,3-dicarboxamide
Ki: 0.000001 mM for N-[(2S,3S,5R)-6-[[(2S)-1-(benzylamino)-3-methyl-1-oxobutan-2-yl]amino]-1-(3,5-difluorophenoxy)-3-hydroxy-5-methoxy-6-oxohexan-2-yl]-5-[methyl(methylsulfonyl)amino]-N'-[(1R)-1-phenylethyl]benzene-1,3-dicarboxamide (Ki less than 0.000001 mM, pH and temperature not specified in the publication); 0.0000013 mM for N-[(1S,2S,4R)-4-((S)-1-benzylcarbamoyl-2-methylpropylcarbamoyl)-4-cyclopropylmethoxy-1-(3,5-difluorophenoxymethyl)-2-hydroxy-butyl]-5-(methanesulfonylmethyl-amino)-N'-((R)-1-phenyl-ethyl)-isophthalamide (pH and temperature not specified in the publication); 0.0000021 mM for N-[(1S,2S,4R)-4-((S)-1-benzylcarbamoyl-2-methylpropylcarbamoyl)-1-(3,5-difluoro-phenoxymethyl)-4-ethyloxy-2-hydroxy-butyl]-5-(methanesulfonyl-methyl-amino)-N'-((R)-1-phenyl-ethyl)-isophthalamide (pH and temperature not specified in the publication); 0.000003 mM for N-[(1S,2S,4R)-4-((S)-1-benzylcarbamoyl-2-methylpropylcarbamoyl)-1-(3,5-difluoro-phenoxymethyl)-2-hydroxy-4-propyloxy-butyl]-5-(methanesulfonyl-methyl-amino)-N'-((R)-1-phenyl-ethyl)-isophthalamide (pH and temperature not specified in the publication); 0.0000031 mM for N-[(1S,2S,4R)-4-((S)-1-benzylcarbamoyl-2-methylpropylcarbamoyl)-1-(3,5-difluoro-phenoxymethyl)-2-hydroxy-4-(2-methoxy-ethoxy)-butyl]-5-(methanesulfonyl-methylamino)-N'-((R)-1-phenyl-ethyl)-isophthalamide (pH and temperature not specified in the publication); 0.0000033 mM for N-[(1S,2S,4R)-4-((S)-1-benzylcarbamoyl-2-methylpropylcarbamoyl)-4-allyloxy-1-(3,5-difluoro-phenoxymethyl)-2-hydroxy-butyl]-5-(methanesulfonyl-methyl-amino)-N'-((R)-1-phenyl-ethyl)-isophthalamide (pH and temperature not specified in the publication); 0.00002 mM for N-[(1S,2S,4R)-4-((S)-1-benzylcarbamoyl-2-methylpropylcarbamoyl)-4-benzyloxy-1-(3,5-difluoro-phenoxymethyl)-2-hydroxy-butyl]-5-(methanesulfonyl-methyl-amino)-N'-((R)-1-phenyl-ethyl)-isophthalamide (pH and temperature not specified in the publication); 0.00007 mM for N-[(1S,2S,4R)-2-azido-4-((S)-1-benzylcarbamoyl-2-methyl-propylcarbamoyl)-1-(3,5-difluoro-phenoxymethyl)-4-methoxy-butyl]-5-(methanesulfonyl-methyl-amino)-N'-((R)-1-phenyl-ethyl)-isophthalamide (pH and temperature not specified in the publication); 0.00013 mM for N-[(1S,4R)-4-((S)-1-benzylcarbamoyl-2-methylpropylcarbamoyl)-1-(3,5-difluoro-phenoxymethyl)-4-methoxybutyl]-5-(methanesulfonyl-methyl-amino)-N'-((R)-1-phenylethyl)-isophthalamide (pH and temperature not specified in the publication); 0.00014 mM for N-[(1S,2S,4R)-4-((S)-1-benzylcarbamoyl-2-methylpropylcarbamoyl)-2-amino-1-(3,5-difluoro-phenoxymethyl)-4-methoxy-butyl]-5-(methanesulfonyl-methyl-amino)-N'-((R)-1-phenyl-ethyl)-isophthalamide (pH and temperature not specified in the publication); 0.00021 mM for N-[(1S,2R,4R)-4-((S)-1-benzylcarbamoyl-2-methylpropylcarbamoyl)-1-(3,5-difluoro-phenoxymethyl)-2-hydroxy-4-methoxy-butyl]-5-(methanesulfonyl-methyl-amino)-N'-((R)-1-phenyl-ethyl)-isophthalamide (pH and temperature not specified in the publication)
Crystal structure: BACE-1 in complex with inhibitor N-[(1S,2S,4R)-4-((S)-1-benzylcarbamoyl-2-methylpropylcarbamoyl)-1-(3,5-difluoro-phenoxymethyl)-2-hydroxy-4-(2-methoxy-ethoxy)-butyl]-5-(methanesulfonyl-methylamino)-N'-((R)-1-phenyl-ethyl)-isophthalamide
Names used: BACE1; beta-site amyloid precursor protein cleaving enzyme; beta-site APP-cleaving enzyme 1

Al-Nadaf, A.; Abu Sheikha, G.; Taha, M.O. Elaborate ligand-based pharmacophore exploration and QSAR analysis guide the synthesis of novel pyridinium-based potent beta-secretase inhibitory leads (2010), Bioorg. Med. Chem., 18, 3088-3115.
Organisms: Homo sapiens
Inhibitors (-): 1-[ (3-benzoylamino-phenylcarbamoyl)-methyl]-pyridinium chloride (51% inhibition at 0.05 mM); 1-[(3-benzoylamino-phenylcarbamoyl)-methyl]-3-carbamoyl-pyridiniumchloride (54% inhibition at 0.05 mM); 1-[(3-benzoylamino-phenylcarbamoyl)-methyl]-3-phenethylcarbamoyl-pyridinium chloride (55% inhibition at 0.05 mM); 1-[(3-m-tolylcarbamoyl-phenylcarbamoyl)-methyl]-pyridinium chloride (61% inhibition at 0.05 mM); 1-[(3-p-tolylcarbamoyl-phenylcarbamoyl)-methyl]-pyridinium chloride (42% inhibition at 0.05 mM); 1-[[3-(4-chloro-phenylcarbamoyl)-phenylcarbamoyl]-methyl]-3-phenethylcarbamoyl-pyridinium chloride (78% inhibition at 0.05 mM); 1-[[3-(4-chloro-phenylcarbamoyl)-phenylcarbamoyl]-methyl]-pyridinium chloride (complete inhibition at 0.05 mM); 1-[[3-(4-methoxy-phenylcarbamoyl)-phenylcarbamoyl]-methyl]-3-phenethylcarbamoyl-pyridinium chloride (44% inhibition at 0.05 mM); 1-[[3-(4-methoxy-phenylcarbamoyl)-phenylcarbamoyl]-methyl]-pyridinium chloride (complete inhibition at 0.05 mM); 1-[[3-(4-methoxy-phenylsulfamoyl)-phenylcarbamoyl]-methyl]-pyridinium chloride (50% inhibition at 0.05 mM); 1-[[3-(4-methyl-benzoylamino)-phenylcarbamoyl]-methyl]-3-phenethylcarbamoyl-pyridinium chloride (complete inhibition at 0.05 mM); 1-[[3-(4-methyl-benzoylamino)-phenylcarbamoyl]-methyl]-pyridinium chloride; 1[[3-(4-methyl-benzoylamino)-phenylcarbamoyl]-methyl]-pyridinium chloride (68% inhibition at 0.05 mM); 3-carbamoyl-1-[(3-m-tolylcarbamoyl-phenylcarbamoyl)-methyl]-pyridinium chloride (44% inhibition at 0.05 mM); 3-carbamoyl-1-[(3-p-tolylcarbamoyl-phenylcarbamoyl)-methyl]-pyridinium chloride (69% inhibition at 0.05 mM); 3-carbamoyl-1-[[3-(4-chloro-phenylcarbamoyl)-phenylcarbamoyl]-methyl]-pyridinium chloride (64% inhibition at 0.05 mM); 3-carbamoyl-1-[[3-(4-methoxy-phenylcarbamoyl)-phenylcarbamoyl]-methyl]-pyridinium chloride (complete inhibition at 0.05 mM); 3-carbamoyl-1-[[3-(4-methoxy-phenylsulfamoyl)-phenylcarbamoyl]-methyl]-pyridinium chloride (34% inhibition at 0.05 mM); 3-carbamoyl-1-[[3-(4-methyl-benzoylamino)-phenylcarbamoyl]-methyl]-pyridinium chloride (24% inhibition at 0.05 mM); 3-carbamoyl-1-[[3-(toluene-4-sulfonylamino)-phenylcarbamoyl]-methyl]-pyridinium chloride (4% inhibition at 0.05 mM); 3-phenethylcarbamoyl-1-[(3-m-tolylcarbamoyl-phenylcarbamoyl)-methyl]-pyridinium chloride (58% inhibition at 0.05 mM); 3-phenethylcarbamoyl-1-[(3-p-tolylcarbamoyl-phenylcarbamoyl)-methyl]-pyridinium chloride (72% inhibition at 0.05 mM); 3-phenethylcarbamoyl-1-[[3-(toluene-4-sulfonylamino)-phenylcarbamoyl]-methyl]-pyridinium chloride (36% inhibition at 0.05 mM)
IC50: 0.001 mM for 1-[[3-(4-chloro-phenylcarbamoyl)-phenylcarbamoyl]-methyl]-pyridinium chloride (in 50 mM sodium acetate, pH 4.5, at 37°C); 0.0019 mM for 3-carbamoyl-1-[[3-(4-methoxy-phenylcarbamoyl)-phenylcarbamoyl]-methyl]-pyridinium chloride (in 50 mM sodium acetate, pH 4.5, at 37°C); 0.0022 mM for 1-[[3-(4-methyl-benzoylamino)-phenylcarbamoyl]-methyl]-3-phenethylcarbamoyl-pyridinium chloride (in 50 mM sodium acetate, pH 4.5, at 37°C); 0.0037 mM for 1-[[3-(4-methoxy-phenylcarbamoyl)-phenylcarbamoyl]-methyl]-pyridinium chloride (in 50 mM sodium acetate, pH 4.5, at 37°C); 0.004 mM for 3-phenethylcarbamoyl-1-[(3-p-tolylcarbamoyl-phenylcarbamoyl)-methyl]-pyridinium chloride (in 50 mM sodium acetate, pH 4.5, at 37°C); 0.012 mM for 1-[[3-(4-chloro-phenylcarbamoyl)-phenylcarbamoyl]-methyl]-3-phenethylcarbamoyl-pyridinium chloride (in 50 mM sodium acetate, pH 4.5, at 37°C); 0.013 mM for 1-[[3-(4-methyl-benzoylamino)-phenylcarbamoyl]-methyl]-pyridinium chloride (in 50 mM sodium acetate, pH 4.5, at 37°C); 0.0302 mM for 3-carbamoyl-1-[[3-(4-chloro-phenylcarbamoyl)-phenylcarbamoyl]-methyl]-pyridinium chloride (in 50 mM sodium acetate, pH 4.5, at 37°C); 0.0447 mM for 1-[(3-benzoylamino-phenylcarbamoyl)-methyl]-3-carbamoyl-pyridiniumchloride (in 50 mM sodium acetate, pH 4.5, at 37°C)
Names used: BACE-1; beta-secretase

Marumoto, S.; Miyazawa, M. Biotransformation of isoimperatorin and imperatorin by Glomerella cingulata and beta-secretase inhibitory activity (2010), Bioorg. Med. Chem., 18, 455-459.
Organisms: Homo sapiens
Substrates and products: Rh-EVNLDAEFK-quencher + H2O -> ?
Inhibitors (-): 6,7-furano-5-prenyloxy hydrocoumaric acid; 6,7-furano-5-prenyloxy hydrocoumaric acid methyl ester; 6,7-furano-8a-methoxy-5-prenyloxy hydrocoumaric acid; 6,7-furano-8a-methoxy-5-prenyloxy hydrocoumaric acid methyl ester (competitive-type inhibitor); imperatorin; isoimperatorin; not inhibited by xanthoxol
Ki: 0.0113 mM for 6,7-furano-8a-methoxy-5-prenyloxy hydrocoumaric acid methyl ester (in 50 mM sodium acetate, pH 4.5, at 25°C)
IC50: 0.0162 mM for 6,7-furano-8a-methoxy-5-prenyloxy hydrocoumaric acid methyl ester (in 50 mM sodium acetate, pH 4.5, at 25°C); 0.0305 mM for 6,7-furano-5-prenyloxy hydrocoumaric acid methyl ester (in 50 mM sodium acetate, pH 4.5, at 25°C); 0.0918 mM for imperatorin (in 50 mM sodium acetate, pH 4.5, at 25°C); 0.1856 mM for 6,7-furano-5-prenyloxy hydrocoumaric acid (in 50 mM sodium acetate, pH 4.5, at 25°C); 0.2033 mM for 6,7-furano-8a-methoxy-5-prenyloxy hydrocoumaric acid (in 50 mM sodium acetate, pH 4.5, at 25°C); 0.2442 mM for isoimperatorin (in 50 mM sodium acetate, pH 4.5, at 25°C)
Names used: BACE1; beta-secretase

Malamas, M.S.; Barnes, K.; Johnson, M.; Hui, Y.; Zhou, P.; Turner, J.; Hu, Y.; Wagner, E.; Fan, K.; Chopra, R.; Olland, A.; Bard, J.; Pangalos, M.; Reinhart, P.; Robichaud, A.J. Di-substituted pyridinyl aminohydantoins as potent and highly selective human beta-secretase (BACE1) inhibitors (2010), Bioorg. Med. Chem., 18, 630-639.
Organisms: Homo sapiens
Substrates and products: Abz-SEVNLDAEFR-Dpa + H2O -> ?
Inhibitors (-): 2-amino-3-methyl-5,5-diphenyl-3,5-dihydro-4H-imidazol-4-one; 2-amino-3-methyl-5-(2-methylpyridin-4-yl)-5-[3-(pyridin-3-yl)phenyl]-3,5-dihydro-4H-imidazol-4-one; 2-amino-3-methyl-5-(2-methylpyridin-4-yl)-5-[3-(pyrimidin-5-yl)phenyl]-3,5-dihydro-4H-imidazol-4-one; 2-amino-3-methyl-5-(pyridin-4-yl)-5-[3-(pyridin-3-yl)phenyl]-3,5-dihydro-4H-imidazol-4-one (exhibits modest selectivity (about 8fold) against BACE2); 2-amino-3-methyl-5-phenyl-5-(pyridin-4-yl)-3,5-dihydro-4H-imidazol-4-one; 2-amino-3-methyl-5-[2-(propan-2-yl)pyridin-4-yl]-5-[3-(pyrimidin-5-yl)phenyl]-3,5-dihydro-4H-imidazol-4-one; 2-amino-3-methyl-5-[2-methyl-6-(propan-2-yl)pyridin-4-yl]-5-[3-(pyrimidin-5-yl)phenyl]-3,5-dihydro-4H-imidazol-4-one (24% inhibition at 0.0125 mM); 2-amino-5-(2,6-diethylpyridin-4-yl)-3-methyl-5-[3-(pyrimidin-5-yl)phenyl]-3,5-dihydro-4H-imidazol-4-one; 2-amino-5-(2,6-dimethylpyridin-4-yl)-3-methyl-5-[3-(pyrimidin-5-yl)phenyl]-3,5-dihydro-4H-imidazol-4-one; 2-amino-5-(2-ethyl-6-methylpyridin-4-yl)-3-methyl-5-[3-(pyrimidin-5-yl)phenyl]-3,5-dihydro-4H-imidazol-4-one (28% inhibition at 0.0125 mM); 2-amino-5-(2-ethylpyridin-4-yl)-3-methyl-5-[3-(pyrimidin-5-yl)phenyl]-3,5-dihydro-4H-imidazol-4-one; 2-amino-5-(4-methoxy-3-methylphenyl)-3-methyl-5-[3-(pyridin-3-yl)phenyl]-3,5-dihydro-4H-imidazol-4-one; 2-amino-5-(biphenyl-3-yl)-3-methyl-5-(pyridin-4-yl)-3,5-dihydro-4H-imidazol-4-one; 2-amino-5-[3-(2-fluoropyridin-3-yl)phenyl]-5-(4-methoxy-3-methylphenyl)-3-methyl-3,5-dihydro-4H-imidazol-4-one; 8,8-diphenyl-2,3,4,8-tetrahydroimidazo[1,5-a]pyrimidin-6-amine
IC50: 0.00014 mM for 2-amino-5-(biphenyl-3-yl)-3-methyl-5-(pyridin-4-yl)-3,5-dihydro-4H-imidazol-4-one (temperature not specified in the publication, in 20 mM Tris-HCl, pH 7.4); 0.00048 mM for 2-amino-3-methyl-5-(pyridin-4-yl)-5-[3-(pyridin-3-yl)phenyl]-3,5-dihydro-4H-imidazol-4-one (temperature not specified in the publication, in 20 mM Tris-HCl, pH 7.4); 0.00077 mM for 2-amino-3-methyl-5,5-diphenyl-3,5-dihydro-4H-imidazol-4-one (temperature not specified in the publication, in 20 mM Tris-HCl, pH 7.4); 0.00078 mM for 2-amino-5-[3-(2-fluoropyridin-3-yl)phenyl]-5-(4-methoxy-3-methylphenyl)-3-methyl-3,5-dihydro-4H-imidazol-4-one (temperature not specified in the publication, in 20 mM Tris-HCl, pH 7.4); 0.00079 mM for 2-amino-5-(4-methoxy-3-methylphenyl)-3-methyl-5-[3-(pyridin-3-yl)phenyl]-3,5-dihydro-4H-imidazol-4-one (temperature not specified in the publication, in 20 mM Tris-HCl, pH 7.4); 0.00102 mM for 2-amino-5-(2-ethylpyridin-4-yl)-3-methyl-5-[3-(pyrimidin-5-yl)phenyl]-3,5-dihydro-4H-imidazol-4-one (temperature not specified in the publication, in 20 mM Tris-HCl, pH 7.4); 0.00117 mM for 2-amino-3-methyl-5-(2-methylpyridin-4-yl)-5-[3-(pyridin-3-yl)phenyl]-3,5-dihydro-4H-imidazol-4-one (temperature not specified in the publication, in 20 mM Tris-HCl, pH 7.4); 0.00201 mM for 2-amino-3-methyl-5-phenyl-5-(pyridin-4-yl)-3,5-dihydro-4H-imidazol-4-one (temperature not specified in the publication, in 20 mM Tris-HCl, pH 7.4); 0.0022 mM for 2-amino-3-methyl-5-(2-methylpyridin-4-yl)-5-[3-(pyrimidin-5-yl)phenyl]-3,5-dihydro-4H-imidazol-4-one (temperature not specified in the publication, in 20 mM Tris-HCl, pH 7.4); 0.00613 mM for 2-amino-3-methyl-5-[2-(propan-2-yl)pyridin-4-yl]-5-[3-(pyrimidin-5-yl)phenyl]-3,5-dihydro-4H-imidazol-4-one (temperature not specified in the publication, in 20 mM Tris-HCl, pH 7.4); 0.0236 mM for 2-amino-5-(2,6-diethylpyridin-4-yl)-3-methyl-5-[3-(pyrimidin-5-yl)phenyl]-3,5-dihydro-4H-imidazol-4-one (temperature not specified in the publication, in 20 mM Tris-HCl, pH 7.4); 0.0241 mM for 2-amino-5-(2,6-dimethylpyridin-4-yl)-3-methyl-5-[3-(pyrimidin-5-yl)phenyl]-3,5-dihydro-4H-imidazol-4-one (temperature not specified in the publication, in 20 mM Tris-HCl, pH 7.4); 0.0383 mM for 8,8-diphenyl-2,3,4,8-tetrahydroimidazo[1,5-a]pyrimidin-6-amine (temperature not specified in the publication, in 20 mM Tris-HCl, pH 7.4)
Names used: BACE2; beta-secretase

Arslanova, D.; Yang, T.; Xu, X.; Wong, S.T.; Augelli-Szafran, C.E.; Xia, W. Phenotypic analysis of images of zebrafish treated with Alzheimers gamma-secretase inhibitors (2010), BMC Biotechnol., 10, 24.
Organisms: Danio rerio
Natural substrates and products: amyloid precursor protein + H2O -> amyloid beta protein 40 + amyloid beta protein 42; Notch + H2O -> Notch intracellular domain + ?
Inhibitors (-): AD115 (a fragment of Gleevec); AD28 (a fragment of Gleevec); AD94 (a fragment of Gleevec); AD95 (a fragment of Gleevec, strong inhibition); Gleevec; N- [N-(3,5-difluorophenacetyl-L-alanyl)]-S-phenylglycine tert-butyl ester (complete inhibition at 0.1 mM)
Source tissue: embryo
Names used: gamma-secretase

Miners, J.S.; van Helmond, Z.; Kehoe, P.G.; Love, S. Changes with age in the activities of beta-secretase and the Abeta-degrading enzymes neprilysin, insulin-degrading enzyme and angiotensin-converting enzyme (2010), Brain Pathol., 20, 794-802.
Organisms: Homo sapiens
Natural substrates and products: amyloid precursor protein + H2O -> fragments of amyloid precursor protein
Substrates and products: 7-amido-4-methylcoumarin-SEVNLDAEFRK-(2,4-dinitrophenyl)-RR-NH2 + H2O -> ?
Expression: down-regulated (BACE-1 activity correlates inversely with total soluble and oligomeric Abeta1-42); no correlation is observed between BACE-1 activity and NEP protein level; up-regulated (BACE-1 activity correlates closely with age in controls and is significantly higher in Alzheimer's disease. BACE-1 activity correlates with total insoluble Abeta)
Source tissue: brain
Names used: BACE-1; beta-secretase

Burgos, P.V.; Mardones, G.A.; Rojas, A.L.; daSilva, L.L.; Prabhu, Y.; Hurley, J.H.; Bonifacino, J.S. Sorting of the Alzheimer’s disease amyloid precursor protein mediated by the AP-4 complex (2010), Dev. Cell, 18, 425-436.
Organisms: Homo sapiens
Natural substrates and products: amyloid precursor protein + H2O -> fragments of amyloid precursor protein (amyloid precursor protein is cleaved at the N-terminus of Abeta by beta-secretase yielding a slightly shorter soluble APPbeta fragment and a slightly longer CTFbeta fragment (also termed C99))
Expression: depletion of mu4 by RNAi does not alter the distribution of beta-secretase (BACE1)
Names used: BACE1; beta-secretase

Niu, Y.; Wang, Y.; Zou, X.; Yang, X.; Ma, C.; Lue, Y.; Zhou, B.; Yuan, Y.; Du, G.; Xu, P. Synthesis and preliminary evaluation of peptidomimetic inhibitors of human beta-secretase (2010), Eur. J. Med. Chem., 45, 2089-2094.
Organisms: Homo sapiens
Natural substrates and products: amyloid precursor protein + H2O -> fragments of amyloid precursor protein
Inhibitors (-): (2R,4S,5S)-N-benzyl-4-hydroxy-2,7-dimethyl-5-[(N-[(2Z)-3-[4-(trifluoromethyl)phenyl]prop-2-enoyl]-L-seryl)amino]octanamide (16.45% inhibition at 0.01 mg/ml); (2R,4S,5S)-N-benzyl-4-hydroxy-5-([N-[(4-methoxyphenyl)acetyl]-L-seryl]amino)-2,7-dimethyloctanamide (25.09% inhibition at 0.01 mg/ml); N-(tert-butoxycarbonyl)-L-isoleucyl-N-[(4S,5S,7R)-5-hydroxy-2,7-dimethyl-8-[(2-methylpropyl)amino]-8-oxooctan-4-yl]-L-phenylalaninamide (no inhibition at 0.01 mg/ml); N-(tert-butoxycarbonyl)-L-isoleucyl-N-[(4S,5S,7R)-8-(benzylamino)-5-hydroxy-2,7-dimethyl-8-oxooctan-4-yl]-L-phenylalaninamide (no inhibition at 0.01 mg/ml); N-(tert-butoxycarbonyl)-L-leucyl-N-[(4S,5S,7R)-5-hydroxy-2,7-dimethyl-8-[(2-methylpropyl)amino]-8-oxooctan-4-yl]-L-phenylalaninamide (54.57% inhibition at 0.01 mg/ml); N-(tert-butoxycarbonyl)-L-leucyl-N-[(4S,5S,7R)-8-(benzylamino)-5-hydroxy-2,7-dimethyl-8-oxooctan-4-yl]-L-phenylalaninamide (0.91% inhibition at 0.01 mg/ml); N-(tert-butoxycarbonyl)-L-valyl-N-[(4S,5S,7R)-5-hydroxy-2,7-dimethyl-8-[(2-methylpropyl)amino]-8-oxooctan-4-yl]-L-phenylalaninamide (no inhibition at 0.01 mg/ml); N-(tert-butoxycarbonyl)-L-valyl-N-[(4S,5S,7R)-8-(benzylamino)-5-hydroxy-2,7-dimethyl-8-oxooctan-4-yl]-L-phenylalaninamide (no inhibition at 0.01 mg/ml); N-[(2S)-1-([(4S,5S,7R)-5-hydroxy-2,7-dimethyl-8-[(2-methylpropyl)amino]-8-oxooctan-4-yl]amino)-1-oxo-3-phenylpropan-2-yl]naphthalene-1-carboxamide (no inhibition at 0.01 mg/ml); N-[(2S)-1-([(4S,5S,7R)-5-hydroxy-2,7-dimethyl-8-[(2-methylpropyl)amino]-8-oxooctan-4-yl]amino)-3-(4-nitrophenyl)-1-oxopropan-2-yl]naphthalene-1-carboxamide (no inhibition at 0.01 mg/ml); N-[(4S,5S,7R)-5-hydroxy-2,7-dimethyl-8-[(2-methylpropyl)amino]-8-oxooctan-4-yl]-4-nitro-Nalpha-(4-nitrobenzoyl)-L-phenylalaninamide (10.48% inhibition at 0.01 mg/ml); N-[(4S,5S,7R)-5-hydroxy-2,7-dimethyl-8-[(2-methylpropyl)amino]-8-oxooctan-4-yl]-4-nitro-Nalpha-[(2Z)-3-phenylprop-2-enoyl]-L-phenylalaninamide (37.22% inhibition at 0.01 mg/ml); N-[(4S,5S,7R)-5-hydroxy-2,7-dimethyl-8-[(2-methylpropyl)amino]-8-oxooctan-4-yl]-4-nitro-Nalpha-[(2Z)-3-[4-(trifluoromethyl)phenyl]prop-2-enoyl]-L-phenylalaninamide (0.13% inhibition at 0.01 mg/ml); N-[(4S,5S,7R)-5-hydroxy-2,7-dimethyl-8-[(2-methylpropyl)amino]-8-oxooctan-4-yl]-Nalpha-(4-nitrobenzoyl)-L-phenylalaninamide (1.47% inhibition at 0.01 mg/ml); N-[(4S,5S,7R)-5-hydroxy-2,7-dimethyl-8-[(2-methylpropyl)amino]-8-oxooctan-4-yl]-Nalpha-[(2Z)-3-phenylprop-2-enoyl]-L-phenylalaninamide (22.83% inhibition at 0.01 mg/ml); N-[(4S,5S,7R)-5-hydroxy-2,7-dimethyl-8-[(2-methylpropyl)amino]-8-oxooctan-4-yl]-Nalpha-[(2Z)-3-[4-(trifluoromethyl)phenyl]prop-2-enoyl]-L-phenylalaninamide (59.66% inhibition at 0.01 mg/ml); N-[(4S,5S,7R)-8-(benzylamino)-5-hydroxy-2,7-dimethyl-8-oxooctan-4-yl]-Nalpha-(tert-butoxycarbonyl)-L-phenylalaninamide (22.96% inhibition at 0.01 mg/ml); Nalpha-(1,3-benzodioxol-5-ylcarbonyl)-N-[(4S,5S,7R)-5-hydroxy-2,7-dimethyl-8-[(2-methylpropyl)amino]-8-oxooctan-4-yl]-4-nitro-L-phenylalaninamide (40.29% inhibition at 0.01 mg/ml); Nalpha-(1,3-benzodioxol-5-ylcarbonyl)-N-[(4S,5S,7R)-5-hydroxy-2,7-dimethyl-8-[(2-methylpropyl)amino]-8-oxooctan-4-yl]-L-phenylalaninamide (16.2% inhibition at 0.01 mg/ml); Nalpha-(2,4-dichlorobenzoyl)-N-[(4S,5S,7R)-5-hydroxy-2,7-dimethyl-8-[(2-methylpropyl)amino]-8-oxooctan-4-yl]-4-nitro-L-phenylalaninamide (22.23% inhibition at 0.01 mg/ml); Nalpha-(2,4-dichlorobenzoyl)-N-[(4S,5S,7R)-5-hydroxy-2,7-dimethyl-8-[(2-methylpropyl)amino]-8-oxooctan-4-yl]-L-phenylalaninamide (20.26% inhibition at 0.01 mg/ml); Nalpha-(3,4-dimethoxybenzoyl)-N-[(4S,5S,7R)-5-hydroxy-2,7-dimethyl-8-[(2-methylpropyl)amino]-8-oxooctan-4-yl]-4-nitro-L-phenylalaninamide (18.3% inhibition at 0.01 mg/ml); Nalpha-(3,5-dinitrobenzoyl)-N-[(4S,5S,7R)-5-hydroxy-2,7-dimethyl-8-[(2-methylpropyl)amino]-8-oxooctan-4-yl]-4-nitro-L-phenylalaninamide (7.61% inhibition at 0.01 mg/ml); Nalpha-(3,5-dinitrobenzoyl)-N-[(4S,5S,7R)-5-hydroxy-2,7-dimethyl-8-[(2-methylpropyl)amino]-8-oxooctan-4-yl]-L-phenylalaninamide (0.91% inhibition at 0.01 mg/ml)
Inhibitors (-): Nalpha-(3-chlorobenzoyl)-N-[(4S,5S,7R)-5-hydroxy-2,7-dimethyl-8-[(2-methylpropyl)amino]-8-oxooctan-4-yl]-4-nitro-L-phenylalaninamide (25.66% inhibition at 0.01 mg/ml); Nalpha-(3-chlorobenzoyl)-N-[(4S,5S,7R)-5-hydroxy-2,7-dimethyl-8-[(2-methylpropyl)amino]-8-oxooctan-4-yl]-L-phenylalaninamide (16.92% inhibition at 0.01 mg/ml); Nalpha-(tert-butoxycarbonyl)-N-[(4S,5S,7R)-5-hydroxy-2,7-dimethyl-8-[(2-methylpropyl)amino]-8-oxooctan-4-yl]-4-nitro-L-phenylalaninamide (30.06% inhibition at 0.01 mg/ml); Nalpha-(tert-butoxycarbonyl)-N-[(4S,5S,7R)-5-hydroxy-2,7-dimethyl-8-[(2-methylpropyl)amino]-8-oxooctan-4-yl]-L-phenylalaninamide (25.76% inhibition at 0.01 mg/ml); Nalpha-benzoyl-N-[(4S,5S,7R)-5-hydroxy-2,7-dimethyl-8-[(2-methylpropyl)amino]-8-oxooctan-4-yl]-L-phenylalaninamide (11.2% inhibition at 0.01 mg/ml); OM99-2; tert-butyl [(2S)-1-[[(4S,5S,7R)-8-(benzylamino)-5-hydroxy-2,7-dimethyl-8-oxooctan-4-yl]amino]-3-hydroxy-1-oxopropan-2-yl]carbamate (50.53% inhibition at 0.01 mg/ml); [(2R,4S,5S)-5-[N-(3,4-dimethoxy)benzoyl-L-phenylalanylamido]-4-hydroxy-2,7-dimethyloctan] N'-isobutyl amide (14.66% inhibition at 0.01 mg/ml)
IC50: 0.00231 mM for N-(tert-butoxycarbonyl)-L-leucyl-N-[(4S,5S,7R)-5-hydroxy-2,7-dimethyl-8-[(2-methylpropyl)amino]-8-oxooctan-4-yl]-L-phenylalaninamide (pH and temperature not specified in the publication); 0.00264 mM for N-[(4S,5S,7R)-5-hydroxy-2,7-dimethyl-8-[(2-methylpropyl)amino]-8-oxooctan-4-yl]-4-nitro-Nalpha-(4-nitrobenzoyl)-L-phenylalaninamide (pH and temperature not specified in the publication); 0.00379 mM for N-[(4S,5S,7R)-5-hydroxy-2,7-dimethyl-8-[(2-methylpropyl)amino]-8-oxooctan-4-yl]-4-nitro-Nalpha-[(2Z)-3-[4-(trifluoromethyl)phenyl]prop-2-enoyl]-L-phenylalaninamide (pH and temperature not specified in the publication); 0.00381 mM for Nalpha-(3,4-dimethoxybenzoyl)-N-[(4S,5S,7R)-5-hydroxy-2,7-dimethyl-8-[(2-methylpropyl)amino]-8-oxooctan-4-yl]-4-nitro-L-phenylalaninamide (pH and temperature not specified in the publication); 0.00424 mM for Nalpha-(2,4-dichlorobenzoyl)-N-[(4S,5S,7R)-5-hydroxy-2,7-dimethyl-8-[(2-methylpropyl)amino]-8-oxooctan-4-yl]-4-nitro-L-phenylalaninamide (pH and temperature not specified in the publication); 0.00467 mM for N-[(2S)-1-([(4S,5S,7R)-5-hydroxy-2,7-dimethyl-8-[(2-methylpropyl)amino]-8-oxooctan-4-yl]amino)-1-oxo-3-phenylpropan-2-yl]naphthalene-1-carboxamide (pH and temperature not specified in the publication); 0.00693 mM for Nalpha-benzoyl-N-[(4S,5S,7R)-5-hydroxy-2,7-dimethyl-8-[(2-methylpropyl)amino]-8-oxooctan-4-yl]-L-phenylalaninamide (pH and temperature not specified in the publication); 0.00807 mM for Nalpha-(1,3-benzodioxol-5-ylcarbonyl)-N-[(4S,5S,7R)-5-hydroxy-2,7-dimethyl-8-[(2-methylpropyl)amino]-8-oxooctan-4-yl]-L-phenylalaninamide (pH and temperature not specified in the publication); 0.01573 mM for N-[(4S,5S,7R)-5-hydroxy-2,7-dimethyl-8-[(2-methylpropyl)amino]-8-oxooctan-4-yl]-Nalpha-(4-nitrobenzoyl)-L-phenylalaninamide (pH and temperature not specified in the publication); 0.01954 mM for N-[(4S,5S,7R)-5-hydroxy-2,7-dimethyl-8-[(2-methylpropyl)amino]-8-oxooctan-4-yl]-Nalpha-[(2Z)-3-[4-(trifluoromethyl)phenyl]prop-2-enoyl]-L-phenylalaninamide (pH and temperature not specified in the publication)
Names used: BACE-1; beta-secretase